Mcpt2: innate immunity interactions
Curated in InnateDB. Organism: Mus musculus.

Mcpt2 interacts with Cebpb (physical association; Mcpt2 dna). chromatin immunoprecipitation assay, mast cell, bone marrow, PMID 19801677
Mcpt2 interacts with Yy1 (physical association; Mcpt2 dna). chromatin immunoprecipitation assay, mast cell, bone marrow, PMID 19801677